Mercuric Chloride
Bombyx mori, Comparative Toxicogenomics Database, MeSH D008627

Mercuric Chloride results in increased expression of mRNA:
- HSP70 (PMID 11599568)
